LCS101
Homo sapiens, Comparative Toxicogenomics Database, MeSH C000600161

LCS101 results in decreased expression of protein:
- PARP1 (PMID 25333773)

LCS101 results in increased secretion of protein:
- TNF (PMID 23637542)

Interactions in context:
- LCS101 inhibits the reaction [Doxorubicin results in increased cleavage of PARP1 protein] (PMID 25333773)

Effects on cell and tissue processes:
- LCS101 inhibits the reaction [Doxorubicin results in increased cell death], in Breast, Epithelial Cells, Cell Line (PMID 25333773)
- LCS101 inhibits the reaction [Doxorubicin results in increased cell death], in Prostate, Epithelial Cells, Cell Line (PMID 25333773)
- LCS101 inhibits the reaction [Fluorouracil results in increased cell death], in Breast, Epithelial Cells, Cell Line (PMID 25333773)
- LCS101 inhibits the reaction [Fluorouracil results in increased cell death], in Prostate, Epithelial Cells, Cell Line (PMID 25333773)
- LCS101 promotes the reaction [Doxorubicin results in increased cell death], in Cell Line, Tumor (PMID 25333773)
- LCS101 promotes the reaction [Fluorouracil results in increased cell death], in Cell Line, Tumor (PMID 25333773)
- LCS101 results in increased cell death, in Breast, MCF-7 Cells (PMID 25333773)
- LCS101 results in increased cell death, in Colon, HCT116 Cells (PMID 25333773)
- LCS101 results in increased cell death, in Prostate, Cell Line, Tumor (PMID 25333773)
- LCS101 results in increased macrophage activation, in Blood Cells (PMID 23637542)
- LCS101 results in increased natural killer cell activation, in Blood Cells (PMID 23637542)
- LCS101 results in increased positive regulation of tumor necrosis factor production, in Blood Cells, Killer Cells, Natural (PMID 23637542)
- LCS101 results in increased positive regulation of tumor necrosis factor production, in Blood Cells, Macrophages (PMID 23637542)
